Pathway figure: Simultaneous glucose consumption and PHA biosynthesis in E
Paper: Optimizing a Fed-Batch High-Density Fermentation Process for Medium Chain-Length Poly(3-Hydroxyalkanoates) in Escherichia coli. Ryan A. Scheel, et al. Front Bioeng Biotechnol. 2021;9:618259. PMC7953831, F1

Caption: Simultaneous glucose consumption and PHA biosynthesis in E. coli LSBJ. Glucose is metabolized solely for cell growth, generating ATP and reducing equivalents via glycolysis and the tricarboxylic acid (TCA) cycle. Extracellular fatty acids (R = 1–9 carbon) cross the outer membrane by diffusion and are simultaneously transported and activated by the acyl-CoA synthetase FadD (; ). Acyl-CoAs are converted to enoyl-CoAs by the acyl-CoA dehydrogenase FadE and are unable to proceed by native β-oxidation due to the absence of FadB and FadJ (). Recombinant enzymes PhaJ4 and PhaC1 (STQK), an R-specific enoyl-CoA hydratase and an engineered PHA synthase, respectively, are conferred by the pBBR-C1J4SII plasmid and complete the PHA biosynthesis pathway (). MCL PHA biosynthesis from fatty acids is largely uncoupled from cell growth; however, both fadD and fadE expression are activated by the binding of the cyclic AMP receptor protein – cyclic AMP (CRP-cAMP) complex (). A high ATP concentration inversely lowers cAMP concentration, reducing the amount of complexed CRP and potentially decreasing the expression of fadD and fadE and preventing PHA biosynthesis. ATP shown in this figure is a product of the intermediates NADH1, GTP2, and FADH23 (with the exception of some ATP generated by glycolytic enzymes).
